Intestinal Uptake and Tolerance to Food Antigens
Intestinal Uptake and Tolerance to Food Antigens. Yuhong Xiong, et al. Front Immunol. 2022;13:906122. PMC9226482, F1

Food antigens cross the intestinal epithelium to induce tolerance or provoke allergy. (1) Small molecules such as electrolytes and water enter the sub-epithelium via paracellular pathways. (2) Degradation of tight junctions increases the permeability of the paracellular pathway, which leads to non-selective and uncontrolled entry of macromolecules into the intestinal sub-epithelium and contributes to the sensitization process of food allergies. (3) Small molecules such as amino acids and glucose that are transported across the epithelium by apical brush boundary transporters such as SLCs on enterocytes. (4) M cells sample food antigens, and then present them to dendritic cells. (5) Goblet cells form goblet-cell-associated antigen passage (GAP) to enclose luminal antigens (food antigens and microbial antigens) in internal sack-like vesicles, and then transport them across entire cells to dendritic cells. (6) In food allergy mouse models, secretory epithelial cells function as conduits to allow the transport of food antigens through the epithelium of the small intestine and induce a food-induced anaphylactic reaction. (7) CX3CR1+ macrophages rely on CX3CR1 expression to form dendrites to efficiently sample antigens from the intestinal lumen without disrupting the tight junctions between the cells. CX3CR1+ macrophages transfer antigens they captured to CD103+ DC. (A) When food antigens enter the intestinal sub-epithelium through above pathways, they are acquired and processed by dendritic cells. Then DCs migrate to MLNs where they present the processed food antigens and induce tolerance or food allergy. To induce oral tolerance, DCs secrete interleukin-10 (IL-10), transforming growth factor-β (TGF-β), and indoleamine 2,3-dioxygenase (IDO) to induce Tregs and promote their production of IL-10 and TGF-β to maintain tolerance. (B) In the case of allergy, oral antigens and adjuvants stimulate the expression of IL-33 in intestinal epithelial cells, which in turn upregulates the expression of the costimulatory molecule-OX40L on DCs. OX40L expression upregulates DCs to promote the TH2 response in the MLN and leads to more severe food allergies.
